The Podocalyxin (PODXL) Family (TC 8.A.187)
===========================================

Transporter Classification Database family. Class 8: Accessory Factors Involved in Transport; subclass 8.A: Auxiliary transport proteins.

The Podocalyxin (PODXL) Family Podocalyxin (PODXL) is a highly sialylated transmembrane protein that is expressed on the luminal membrane of brain microvascular endothelial cells that may function in the blood-brain barrier (BBB). PODXL-knockdown affected the expression of ABCB1/MDR1, in human microvascular endothelial cells (hCMEC/D3). PODXL-knockdown influenced the immune response and intracellular trafficking. Among transporters, the protein expression of ABCB1/MDR1 and ABCG2/BCRP was elevated by approximately 2-fold in the PODXL-knockdown cells, and the efflux activity of ABCB1/MDR1 was increased. Levels of occludin was increased, while those of claudin-11 were decreased in the knockdown cells. Thus, PODXL functions as a modulator of BBB function, including transport, tight junctions, and immune responses. Furthermore, PODXL post-transcriptionally regulates the protein expression and efflux activity of ABCB1/MDR1 at the BBB (Nagano et al. 2022).